MNXR122591: RXN-9022.c

Reaction: S-adenosyl-L-homocysteine (MNXM1102167) + 1,3,5-trimethoxybenzene (MNXM13836) + H(+) (MNXM1) = S-adenosyl-L-methionine (MNXM1363767) + 3,5-dimethoxyphenol (MNXM9965)
Mass and charge balanced.
Compounds:
- S-adenosyl-L-homocysteine (MNXM1102167; chebi:57856), C14H20N6O5S, charge 0, SMILES NC1=NC=NC2=C1N=CN2[C@@H]1O[C@H](CSCC[C@H]([NH3+])C(=O)[O-])[C@@H](O)[C@H]1O
- 1,3,5-trimethoxybenzene (MNXM13836; chebi:31038), C9H12O3, charge 0, SMILES COC1=CC(OC)=CC(OC)=C1
- H(+) (MNXM1; mnx:PROTON), H, charge 1, SMILES [H+]
- S-adenosyl-L-methionine (MNXM1363767; chebi:59789), C15H23N6O5S, charge 1, SMILES C[S+](CC[C@H]([NH3+])C(=O)[O-])C[C@H]1O[C@@H](N2C=NC3=C2N=CN=C3N)[C@H](O)[C@@H]1O
- 3,5-dimethoxyphenol (MNXM9965; chebi:88715), C8H10O3, charge 0, SMILES COC1=CC(O)=CC(OC)=C1
EC numbers: 2.1.1

The same reaction in each source database:
- MetaCyc RXN-9022: S-adenosyl-L-methionine + 3,5-dimethoxyphenol => H+ + 1,3,5-trimethoxybenzene + S-adenosyl-L-homocysteine
- Rhea 80547: 3,5-dimethoxyphenol + S-adenosyl-L-methionine = 1,3,5-trimethoxybenzene + S-adenosyl-L-homocysteine + H(+)
- ModelSEED rxn25312 (RXN-9022.c): S-Adenosyl-L-methionine + 1-Hydroxy-3,5-dimethoxybenzene = S-Adenosyl-homocysteine + H+ + 1,3,5-trimethoxybenzene
